Pathway: IMP biosynthesis via de novo pathway
Organism: Pyrobaculum arsenaticum (strain DSM 13514 / JCM 11321 / PZ6)

Class: Purine metabolism

Sub-pathway: 5-amino-1-(5-phospho-D-ribosyl)imidazole from N(2)-formyl-N(1)-(5-phospho-D-ribosyl)glycinamide
Step 1 of 2: Phosphoribosylformylglycinamidine synthase subunit PurL, gene purL (Pars_2178), UniProt A4WMV7, EC 6.3.5.3
  N(2)-formyl-N(1)-(5-phospho-beta-D-ribosyl)glycinamide + L-glutamine + ATP + H2O = 2-formamido-N(1)-(5-O-phospho-beta-D-ribosyl)acetamidine + L-glutamate + ADP + phosphate + H(+) [RHEA:17129]
  Location: Cytoplasm
  Function: Part of the phosphoribosylformylglycinamidine synthase complex involved in the purines biosynthetic pathway. Catalyzes the ATP-dependent conversion of formylglycinamide ribonucleotide (FGAR) and glutamine to yield formylglycinamidine ribonucleotide (FGAM) and glutamate. The FGAM synthase complex is composed of three subunits. PurQ produces an ammonia molecule by converting glutamine to glutamate. PurL transfers the ammonia molecule to FGAR to form FGAM in an ATP-dependent manner. PurS interacts with PurQ and PurL and is thought to assist in the transfer of the ammonia molecule from PurQ to PurL.
  Evidence for the pathway: by sequence model

Sub-pathway: 5-formamido-1-(5-phospho-D-ribosyl)imidazole-4-carboxamide from 5-amino-1-(5-phospho-D-ribosyl)imidazole-4-carboxamide (formate route)
Step 1 of 1: 5-formaminoimidazole-4-carboxamide-1-(beta)-D-ribofuranosyl 5'-monophosphate synthetase, gene purP (Pars_2265), UniProt A4WN42, EC 6.3.4.23
  5-amino-1-(5-phospho-beta-D-ribosyl)imidazole-4-carboxamide + formate + ATP = 5-formamido-1-(5-phospho-D-ribosyl)imidazole-4-carboxamide + ADP + phosphate [RHEA:24836]
  Cofactors: Mg(2+), Mn(2+)
  Function: Catalyzes the ATP- and formate-dependent formylation of 5-aminoimidazole-4-carboxamide-1-beta-d-ribofuranosyl 5'-monophosphate (AICAR) to 5-formaminoimidazole-4-carboxamide-1-beta-d-ribofuranosyl 5'-monophosphate (FAICAR) in the absence of folates.
  Evidence for the pathway: by sequence model
